Pathway figure: LGI1 governs neuritin-mediated resilience to chronic stress
Paper: LGI1 governs neuritin-mediated resilience to chronic stress. Seung Hoon Lee, et al. Neurobiol Stress. 2021 Nov;15:100373. PMC8350063, F7
Candidate Homo sapiens genes, from OCR of the figure and alias matching: HDAC5, MEF2D, IRS1, LGI1

Caption: A schematic of proposed mechanisms for the antidepressant-like effects of neuritin acting via LGI1. Chronic stress reduces neuritin expression and HDAC5 phosphorylation. Normally MEF2 associates with HDAC5 and blocks its nuclear export, which results in repression of MEF2 transcriptional activity. Neuritin stimulates phosphorylation of IR and IRS-1, leading to PKD activation. HDAC5 is phosphorylated in a PKD-dependent pathway, which is followed by nuclear export of p-HDAC5. This leads to reduced binding of HDAC5 to the Lgi1 promoter, thereby derepressing LGI1 expression. LGI1 increases neurite outgrowth and may restore other neuronal signaling. As a result, the depressive behaviors induced by chronic stress are rescued.
